Fscn2 (MGI:MGI:2443337)
GO-CAM causal activity model. Organism: Mus musculus.

Annotated activities:
- Fscn2 acts causally upstream of or within eye photoreceptor cell development (occurs in photoreceptor layer; results in development of photoreceptor cell) [PMID 16043865]